a glycerophospholipid + H2O = a 1-acyl-sn-glycero-3-phospholipid + a fatty acid + H(+)
Rhea reaction RHEA:67420

Participants:
- a glycerophospholipid [1,2-diacyl-sn-glycero-3-phospholipid]: CHEBI:136912; formula C5H5O8PR3, charge -1; SMILES [1*]C(=O)OC[C@H](COP(=O)([O-])O[3*])OC([2*])=O
- H2O [water]: CHEBI:15377; formula H2O, charge 0; SMILES O
- a 1-acyl-sn-glycero-3-phospholipid [1-acyl-sn-glycero-3-phospholipid]: CHEBI:169977; formula C4H6O7PR2, charge -1; SMILES [1*]C(=O)OC[C@@H](O)COP(=O)([O-])O[2*]
- a fatty acid [fatty acid anion]: CHEBI:28868; formula CO2R, charge -1; SMILES *C(=O)[O-]
- H(+) [hydron]: CHEBI:15378; formula H, charge 1; SMILES [H+]
Reaction SMILES (left to right): [1*]C(=O)OC[C@H](COP(=O)([O-])O[3*])OC([2*])=O.[H]O[H]>>[1*]C(=O)OC[C@@H](O)COP(=O)([O-])O[2*].*C(=O)[O-].[H+]
Status: approved, chemically balanced.
General form of 7 reaction(s):
- a 1,2-diacyl-sn-glycero-3-phosphocholine + H2O = a 1-acyl-sn-glycero-3-phosphocholine + a fatty acid + H(+) (RHEA:15801)
- a 1,2-diacyl-sn-glycero-3-phospho-(1D-myo-inositol) + H2O = a 1-acyl-sn-glycero-3-phospho-(1D-myo-inositol) + a fatty acid + H(+) (RHEA:18001)
- a cardiolipin + H2O = 1'-[1,2-diacyl-sn-glycero-3-phospho],3'-[1-acyl-sn-glycero-3-phospho]-glycerol + a fatty acid + H(+) (RHEA:32935)
- a 1,2-diacyl-sn-glycero-3-phospho-(1'-sn-glycerol) + H2O = 1-acyl-sn-glycero-3-phospho-(1'-sn-glycerol) + a fatty acid + H(+) (RHEA:44416)
- a 1,2-diacyl-sn-glycero-3-phosphate + H2O = a 1-acyl-sn-glycero-3-phosphate + a fatty acid + H(+) (RHEA:44420)
- a 1,2-diacyl-sn-glycero-3-phosphoethanolamine + H2O = a 1-acyl-sn-glycero-3-phosphoethanolamine + a fatty acid + H(+) (RHEA:44604)
- a 1,2-diacyl-sn-glycero-3-phospho-L-serine + H2O = a 1-acyl-sn-glycero-3-phospho-L-serine + a fatty acid + H(+) (RHEA:44672)
